MNXR201070: reaction in the MetaNetX namespace

Reaction: (7Z,10Z,13Z)-hexadecatrienoate phytyl ester (MNXM1129711) + CoA (MNXM727276) = phytol (MNXM2712) + (7Z,10Z,13Z)-hexadecatrienoyl-CoA (MNXM744733)
Mass and charge balanced.

The same reaction in each source database:
- Rhea 68220: (7Z,10Z,13Z)-hexadecatrienoyl-CoA + phytol = (7Z,10Z,13Z)-hexadecatrienoate phytyl ester + CoA
